Network: FUS-DDIT3 fusion to CEBPB-mediated transcription
KEGG network element N00139, Homo sapiens
Type: Variant

## Definition
FUS-DDIT3 == CEBPB => IL6

## Steps
Step 1: FUS-DDIT3 (DDIT3*) forms a complex with CEBPB.
Step 2: CEBPB induces expression of IL6.

## Variants
  1649v1 (FUS-DDIT3)  FUS-DDIT3 fusion

## Genes
  DDIT3; DNA damage inducible transcript 3 (GeneID 1649)
  CEBPB; CCAAT/enhancer binding protein beta (GeneID 1051)
  IL6; interleukin 6 (GeneID 3569)

## Network maps
  Transcription (cancer) (nt06240)

## Diseases
  Myxoid liposarcoma (H00049)

## References
  Goransson M et al. Myxoid liposarcoma FUS-DDIT3 fusion oncogene induces C/EBP beta-mediated interleukin 6 expression. Int J Cancer 115:556-60 (2005) doi:10.1002/ijc.20893
